superpathway of glyoxylate cycle and fatty acid degradation

Organisms with evidence: Arabidopsis thaliana
Source: PlantCyc 17.0

Reaction steps:
1. fumarate + H2O <=> (S)-malate (EC 4.2.1.2; FUMHYDR-RXN)
   enzyme: fumarase [Arabidopsis thaliana], encoded by FUM2 (AT5G50950); evidence: PMID 20202172. Note: FUM2 is one of two fumarase enzymes present in Arabidopsis thaliana col. While FUM1 localizes to the mitochondria, FUM2 appears to be a cytosolic form of the enzyme. FUM2 appears to be required for the formation of fumarate from malate in Arabidopsis leaves. A role for FUM2 in nitrogen assimilation in the light is suggested by the shift from N-containing amino acids to N-free organic acids in fum2 mutants. However, FUM2 does not appear to be required for lipid metabolism and growth in seedlings. The phenotype of reduced fumarate and increased (S)-malate in fum2 mutants suggests that FUM2 primarily catalyzes malate dehydration during the day, however, further enzymatic characterization will be required to establish whether FUM2 also catalyzes the reverse reaction, and, if so, under what conditions.
   follows step 13
[fatty acid β-oxidation II (plant peroxisome)]
2. a 2,3,4-saturated fatty acid + coenzyme A + ATP => a 2,3,4-saturated fatty acyl CoA + pyrophosphate + AMP (EC 6.2.1; ACYLCOASYN-RXN)
   enzyme: acyl-CoA synthetase [Arabidopsis thaliana], encoded by AT3G05970
   enzyme: long-chain-fatty-acid-CoA ligase [Arabidopsis thaliana], encoded by AT5G27600
3. a 2,3,4-saturated fatty acyl CoA + dioxygen => a (2E)-2-enoyl-CoA + hydrogen peroxide (EC 1.3.3.6; RXN-11026)
   enzyme: acyl-CoA oxidase [Arabidopsis thaliana], encoded by AT5G65110; evidence: PMID 15743450. Note: Arabidopsis thaliana has six acyl-CoA oxidase (ACX) genes. In vitro enzyme assays have determined substrate specificities for ACX1 (long chain), ACX2 (very-long chain), ACX3 (medium chain) and ACX4 (short chain). In vivo studies of enzyme activities using each ACX mutants confirmed in vitro results.
   enzyme: acyl-CoA oxidase [Arabidopsis thaliana], encoded by AT3G51840; evidence: PMID 15743450, 27856910. Note: Arabidopsis thaliana has six acyl-CoA oxidase (ACX) genes. In vitro enzyme assays have determined substrate specificities for ACX1 (long chain), ACX2 (very-long chain), ACX3 (medium chain) and ACX4 (short chain). In vivo studies of enzyme activities using each ACX mutants confirmed in vitro results. The product of the ACX4 gene was shown to oxidize propanoyl-CoA and 4-hydroxybutanoyl-CoA with similar efficiency.
   enzyme: acyl-CoA oxidase [Arabidopsis thaliana], encoded by ACX1 (AT4G16760); located in peroxisome; evidence: PMID 15743450. Note: Arabidopsis thaliana has six acyl-CoA oxidase (ACX) genes. In vitro enzyme assays have determined substrate specificities for ACX1 (long chain), ACX2 (very-long chain), ACX3 (medium chain) and ACX4 (short chain). In vivo studies of enzyme activities using each ACX mutants confirmed in vitro results. In vivo, ACX1 is primarily responsible for C16-C20 substrates, ACX3 for C12 and C14, and ACX4 for C4 and C6. Expressing ACX1 in Escherichia coli followed by enzyme assay indicated that ACX1 is active with both medium- and long-chain acyl-CoAs. The activity with mono-unsaturated acyl-CoAs is slightly higher than with saturated. ACX1 showed maximum activity with C14-CoA. In vivo study of ACX1 mutant indicated ACX1 is primarily responsible for C16-C20 substrates. Genetic evidence indicated a role of ACX1 and ACX5 in jasmonic acid biosynthesis.
   enzyme: acyl-CoA oxidase [Arabidopsis thaliana], encoded by AT1G06290; located in peroxisome; evidence: PMID 15743450. Note: Arabidopsis thaliana has six acyl-CoA oxidase (ACX) genes. In vitro enzyme assays have determined substrate specificities for ACX1 (long chain), ACX2 (very-long chain), ACX3 (medium chain) and ACX4 (short chain). In vivo studies of enzyme activities using each ACX mutants confirmed in vitro results.
4. a (2E)-2-enoyl-CoA + H2O <=> a 2,3,4-saturated (3S)-3-hydroxyacyl-CoA (EC 4.2.1.17; ENOYL-COA-HYDRAT-RXN)
   enzyme: L-3-hydroxyacyl-CoA hydro-lyase [Cucumis sativus], encoded by MFP-a; evidence: PMID 8051146. Note: At least three forms of multifunctional protein (MFP) have been purified from cucumber peroxisome. MFP I (74 kDa) is a trifunctional enzyme possessing 2-enoyl-CoA hydratase (L-3-hydroxyacyl-CoA hydro-lyase), D-3-hydroxyacyl-CoA epimerase and L-3-hydroxyacyl-CoA dehydrogenase activities. MFP II (76.5 kDa) and MFP III (81 kDa) are tetrafunctional enzymes having delta-3, delta2-enoyl-CoA isomerase, 2-enoyl-CoA hydratase (L-3-hydroxyacyl-CoA hydro-lyase), D-3-hydroxyacyl-CoA epimerase and L-3-hydroxyacyl-CoA dehydrogenase activities. In addition, a cDNA clone was reported to encode a tetrafunctional MFP but differs from MFP II and MFP III. Expressing the cDNA in E. coli and characterization of the purified recombinant protein revealed four activities, delta-3, delta2-enoyl-CoA isomerase, 2-enoyl-CoA hydratase (L-3-hydroxyacyl-CoA hydro-lyase), D-3-hydroxyacyl-CoA epimerase and L-3-hydroxyacyl-CoA dehydrogenase activities. The ratio of the four activities is 1:4000:3:20.
   enzyme: enoyl-CoA hydratase [Arabidopsis thaliana], encoded by AT3G06860, AIM1 (AT4G29010)
   enzyme: L-3-hydroxyacyl-CoA hydro-lyase [Cucumis sativus], gene not recorded (protein MFP III); evidence: PMID 7766696, 8051146. Note: At least three forms of multifunctional protein (MFP) have been purified from cucumber peroxisome. MFP I (74 kDa) is a trifunctional enzyme possessing 2-enoyl-CoA hydratase (L-3-hydroxyacyl-CoA hydro-lyase), D-3-hydroxyacyl-CoA epimerase and L-3-hydroxyacyl-CoA dehydrogenase activities. MFP II (76.5 kDa) and MFP III (81 kDa) are tetrafunctional enzymes having delta-3, delta2-enoyl-CoA isomerase, 2-enoyl-CoA hydratase (L-3-hydroxyacyl-CoA hydro-lyase), D-3-hydroxyacyl-CoA epimerase and L-3-hydroxyacyl-CoA dehydrogenase activities. In addition, a cDNA clone was reported to encode a tetrafunctional MFP but differs from MFP II and MFP III. Expressing the cDNA in E. coli and characterization of the purified recombinant protein revealed four activities, delta-3, delta2-enoyl-CoA isomerase, 2-enoyl-CoA hydratase (L-3-hydroxyacyl-CoA hydro-lyase), D-3-hydroxyacyl-CoA epimerase and L-3-hydroxyacyl-CoA dehydrogenase activities. The ratio of the four activities is 1:4000:3:20.
5. a 2,3,4-saturated (3S)-3-hydroxyacyl-CoA + NAD+ <=> a 2,3,4-saturated 3-oxoacyl-CoA + NADH + H+ (EC 1.1.1.35; OHACYL-COA-DEHYDROG-RXN)
   enzyme: L-3-hydroxyacyl-CoA dehydrogenase [Cucumis sativus], encoded by MFP-a; evidence: PMID 8051146. Note: At least three forms of multifunctional protein (MFP) have been purified from cucumber peroxisome. MFP I (74 kDa) is a trifunctional enzyme possessing 2-enoyl-CoA hydratase (L-3-hydroxyacyl-CoA hydro-lyase), D-3-hydroxyacyl-CoA epimerase and L-3-hydroxyacyl-CoA dehydrogenase activities. MFP II (76.5 kDa) and MFP III (81 kDa) are tetrafunctional enzymes having delta-3, delta2-enoyl-CoA isomerase, 2-enoyl-CoA hydratase (L-3-hydroxyacyl-CoA hydro-lyase), D-3-hydroxyacyl-CoA epimerase and L-3-hydroxyacyl-CoA dehydrogenase activities. In addition, a cDNA clone was reported to encode a tetrafunctional MFP but differs from MFP II and MFP III. Expressing the cDNA in E. coli and characterization of the purified recombinant protein revealed four activities, delta-3, delta2-enoyl-CoA isomerase, 2-enoyl-CoA hydratase (L-3-hydroxyacyl-CoA hydro-lyase), D-3-hydroxyacyl-CoA epimerase and L-3-hydroxyacyl-CoA dehydrogenase activities. The ratio of the four activities is 1:4000:3:20.
   enzyme: 3-hydroxyacyl-CoA dehydrogenase [Arabidopsis thaliana], encoded by AT3G06860
   enzyme: L-3-hydroxyacyl-CoA dehydrogenase [Cucumis sativus], gene not recorded (protein MFP III); evidence: PMID 7766696, 8051146. Note: At least three forms of multifunctional protein (MFP) have been purified from cucumber peroxisome. MFP I (74 kDa) is a trifunctional enzyme possessing 2-enoyl-CoA hydratase (L-3-hydroxyacyl-CoA hydro-lyase), D-3-hydroxyacyl-CoA epimerase and L-3-hydroxyacyl-CoA dehydrogenase activities. MFP II (76.5 kDa) and MFP III (81 kDa) are tetrafunctional enzymes having delta-3, delta2-enoyl-CoA isomerase, 2-enoyl-CoA hydratase (L-3-hydroxyacyl-CoA hydro-lyase), D-3-hydroxyacyl-CoA epimerase and L-3-hydroxyacyl-CoA dehydrogenase activities. In addition, a cDNA clone was reported to encode a tetrafunctional MFP but differs from MFP II and MFP III. Expressing the cDNA in E. coli and characterization of the purified recombinant protein revealed four activities, delta-3, delta2-enoyl-CoA isomerase, 2-enoyl-CoA hydratase (L-3-hydroxyacyl-CoA hydro-lyase), D-3-hydroxyacyl-CoA epimerase and L-3-hydroxyacyl-CoA dehydrogenase activities. The ratio of the four activities is 1:4000:3:20.
6. a 2,3,4-saturated 3-oxoacyl-CoA + coenzyme A => a 2,3,4-saturated fatty acyl CoA + acetyl-CoA (EC 2.3.1.16; KETOACYLCOATHIOL-RXN)
   enzyme: 3-ketoacyl-CoA thiolase [Arabidopsis thaliana], encoded by KAT2 (AT2G33150); located in mitochondrion, peroxisome
[glyoxylate cycle]
7. acetyl-CoA + H2O + oxaloacetate => citrate + coenzyme A + H+ (EC 2.3.3.3, 2.3.3.16, 2.3.3.1; CITSYN-RXN)
   enzyme: citrate synthase [Arabidopsis thaliana], encoded by AT2G44350; located in mitochondrion; evidence: PMID 2491664, 10427772, 15157177, 18210371. Note: The mitochondrial isoform of citrate synthase is an important enzyme in the TCA cycle. It can also play a role in producing citrate for extrusion from the roots where it can help to improve phosphate uptake [PMID 2491664, 10427772]. Following the original cloning of the cDNA for this gene, it was overexpressed in cultured Daucus carota (carrot) cells. Increased citrate synthase activity was observed in cells expressing the citrate synthase gene compared to wild-type cells and cells transformed with a vector control. In these experiments, the specific activity of the Arabidopsis enzyme could not be measured separately from the endogenous carrot mitochondrial citrate synthase. But, in a cell culture expressing a high level of the Arabidopsis cDNA, the citrate synthase activity was 0.24 μmol (mg protein)-1 min^-1 compared to 0.12 μmol (mg protein)-1 min^-1 in the wild type cells. Proteomic experiments in Arabidopsis have demonstrated that this enzyme localizes in the mitochondria as would be expected for a TCA cycle participant [PMID 10427772, 11743115, 14671022]. However there is some evidence that it is associated with the cell wall fraction and could possibly be secreted. This might have interesting implications for rhizosphere organic acid excretion and phosphate uptake.
   enzyme: citrate synthase [Arabidopsis thaliana], encoded by AT3G58750; located in peroxisome
   enzyme: citrate synthase [Arabidopsis thaliana], encoded by AT2G42790; located in peroxisome; evidence: PMID 15923350. Note: Based on its peroxisomal localization and the phenotype of mutant plants, this protein is believed to function in fatty acid oxidation and not in the TCA cycle or glyoxylate metabolism.
   enzyme: citrate synthase [Daucus carota], encoded by CS; evidence: PMID 11100775. Note: The mitochodrial form of citrate synthase may play an important role in allowing carrot roots to produce and then secrete the organic acid citrate into the soil to improve phosphate uptake [PMID 11100775], Over-expression of this enzyme in Arabidopsis thaliana (Ws ecotype) results in a significant increase in citrate synthase activity. The protein can be detected in its mature form indicating that it has been processed and transported into the mitochondria.
   follows step 12
8. citrate <=> cis-aconitate + H2O (EC 4.2.1.3; ACONITATEDEHYDR-RXN)
   enzyme: aconitase [Arabidopsis thaliana], encoded by ACO2 (AT4G26970); evidence: PMID 17013749. Note: ACO2 is an aconitase that can catalyze the conversion of citrate to D-threo-isocitrate through a cis-aconitate intermediate, based on the phenotype of reduced aconitase activity in an aco2 mutant. ACO2 may participate in the TCA cycle and other primary metabolic pathways and it is believed to accumulate in the mitochondria and the cytosol. aco2 mutants have an elevated level of transcripts for CSD2, which encodes a superoxide dismutase, and show enhanced tolerance to oxidative stress. Interestingly, one member of the aconitase family, ACO1, was shown to specifically bind to the 5' UTR of CSD2 in vitro.
   enzyme: aconitase [Arabidopsis thaliana], encoded by ACO3 (AT2G05710); evidence: PMID 17013749. Note: ACO3 is an aconitase that can catalyze the conversion of citrate to D-threo-isocitrate through a cis-aconitate intermediate, based on the phenotype of reduced aconitase activity in an aco3 mutant. ACO3 may participate in the TCA cycle and other primary metabolic pathways and it is believed to accumulate in the mitochondria and the cytosol. aco3 mutants have an elevated level of transcripts for CSD2, which encodes a superoxide dismutase, and show enhanced tolerance to oxidative stress. Interestingly, one member of the aconitase family, ACO1, was shown to specifically bind to the 5' UTR of CSD2 in vitro.
   enzyme: aconitase [Arabidopsis thaliana], encoded by ACO1 (AT4G35830); evidence: PMID 17013749. Note: ACO1 is an aconitase that can catalyze the conversion of citrate to D-threo-isocitrate through a cis-aconitate intermediate, based on the phenotype of reduced aconitase activity in an aco1 mutant. ACO1 may participate in the TCA cycle and other primary metabolic pathways and it is believed to accumulate in the mitochondria and the cytosol. Interestingly, ACO1 can specifically bind to the 5' UTR of CSD2, which encodes a superoxide dismutase, in vitro and can affect the levels of CSD2 transcript accumulation in vivo. Either through this mechanism or other undiscovered mechanisms, ACO1 appears to play a role in the response to oxidative stress in Arabidopsis thaliana.
9. cis-aconitate + H2O <=> D-threo-isocitrate (EC 4.2.1.3; ACONITATEHYDR-RXN)
   enzyme: aconitase [Arabidopsis thaliana], encoded by ACO2 (AT4G26970); evidence: PMID 17013749. Note: ACO2 is an aconitase that can catalyze the conversion of citrate to D-threo-isocitrate through a cis-aconitate intermediate, based on the phenotype of reduced aconitase activity in an aco2 mutant. ACO2 may participate in the TCA cycle and other primary metabolic pathways and it is believed to accumulate in the mitochondria and the cytosol. aco2 mutants have an elevated level of transcripts for CSD2, which encodes a superoxide dismutase, and show enhanced tolerance to oxidative stress. Interestingly, one member of the aconitase family, ACO1, was shown to specifically bind to the 5' UTR of CSD2 in vitro.
   enzyme: aconitase [Arabidopsis thaliana], encoded by ACO3 (AT2G05710); evidence: PMID 17013749. Note: ACO3 is an aconitase that can catalyze the conversion of citrate to D-threo-isocitrate through a cis-aconitate intermediate, based on the phenotype of reduced aconitase activity in an aco3 mutant. ACO3 may participate in the TCA cycle and other primary metabolic pathways and it is believed to accumulate in the mitochondria and the cytosol. aco3 mutants have an elevated level of transcripts for CSD2, which encodes a superoxide dismutase, and show enhanced tolerance to oxidative stress. Interestingly, one member of the aconitase family, ACO1, was shown to specifically bind to the 5' UTR of CSD2 in vitro.
   enzyme: aconitase [Arabidopsis thaliana], encoded by ACO1 (AT4G35830); evidence: PMID 17013749. Note: ACO1 is an aconitase that can catalyze the conversion of citrate to D-threo-isocitrate through a cis-aconitate intermediate, based on the phenotype of reduced aconitase activity in an aco1 mutant. ACO1 may participate in the TCA cycle and other primary metabolic pathways and it is believed to accumulate in the mitochondria and the cytosol. Interestingly, ACO1 can specifically bind to the 5' UTR of CSD2, which encodes a superoxide dismutase, in vitro and can affect the levels of CSD2 transcript accumulation in vivo. Either through this mechanism or other undiscovered mechanisms, ACO1 appears to play a role in the response to oxidative stress in Arabidopsis thaliana.
10. D-threo-isocitrate <=> glyoxylate + succinate (EC 4.1.3.1; ISOCIT-CLEAV-RXN)
   no enzyme is linked to this step in the database
11. acetyl-CoA + H2O + glyoxylate => H+ + (S)-malate + coenzyme A (EC 2.3.3.9; MALSYN-RXN)
   enzyme: malate synthase [Arabidopsis thaliana], encoded by MLS (AT5G03860); evidence: PMID 15272001. Note: Arabidopsis thaliana mutants defective in this gene were shown to lack malate synthase activity. It was shown that, in the mutants, compared to the levels incorporated in wild type, 60% of 14C from radiolabeled acetate was incorporated into sugars and twice as much 14CO2 was released.
12. (S)-malate + NAD+ <=> oxaloacetate + NADH + H+ (EC 1.1.1.37; MALATE-DEH-RXN)
   enzyme: malate dehydrogenase [Arabidopsis thaliana], encoded by pNAD-MDH (AT3G47520); located in chloroplast; evidence: PMID 9774405. Note: The protein encoded by the Arabidopsis thaliana MDH gene was expressed in E. coli. Crude extracts were shown to have malate dehydrogenase activity. The protein was shown to be found in chloroplasts.
   enzyme: malate dehydrogenase (NAD) [Arabidopsis thaliana], encoded by pNAD-MDH (AT3G47520); located in chloroplast; evidence: PMID 9774405. Note: The protein encoded by the Arabidopsis thaliana MDH gene was expressed in E. coli. Crude extracts were shown to have malate dehydrogenase activity. The protein was shown to be found in chloroplasts.
   enzyme: malate dehydrogenase [Arabidopsis thaliana], encoded by mMDH1 (AT1G53240); located in mitochondrion; evidence: PMID 20876337. Note: mMDH1 is one of two mitochondrial malate dehydrogenases in Arabidopsis thaliana, based on a mutant analysis that shows a 30% reduction in total leaf malate dehydrogenase activity in mmdh1-2 mutants. In addition, an mmdh1-2 mmdh2-1 double mutant has 40% lower levels of leaf malate dehydrogenase activity suggesting that both mMDH1 and mMDH2 are active malate dehydrogenases in Arabidopsis. The larger contribution of mMDH1 to the malate dehydrogenase activity is consistent with it being the major isoform found in mitochondria according to proteomic analyses [PMID 18385124, 11743115]. The activity of this enzyme was additionally demonstrated when reintroduction of 35S:mMDH1 into the double mutant restored whole leaf malate dehydrogenase activity. The exclusive mitochondrial localization of these two MDH family members is further supported by the observation thatmmdh1-2 mmdh2-1 double mutants have no detectable mitochondrial malate dehydrogenase activity. They have several other abnormalities, such as slow growth, reduced mitochondrial oxidation, and reduced net carbon dioxide assimilation. Some aspects of the mmdh1-2 mmdh2-1 double mutant's phenotype indicate that the mMDHs in Arabidopsis may act primarily on OAA to promote malate formation in vivo.
   enzyme: malate dehydrogenase (NAD) [Medicago sativa], encoded by cMDH
   enzyme: malate dehydrogenase [Triticum aestivum], encoded by cyMDH
   enzyme: malate dehydrogenase [Arabidopsis thaliana], encoded by PMDH1 (AT2G22780); located in peroxisome; evidence: PMID 17376163. Note: The cDNA encoding a peroxisomal malate dehydrogenase (PMDH1) was identified and characterized in Arabidopsis thaliana. It could be demonstrated that the enzyme is involved in fatty acid β-oxidation through providing NAD to the enzymatic conversion of fatty acyl CoA to acetyl CoA. The enzyme does not participate directly in the glyoxylate cycle as previously discussed.
   enzyme: malate dehydrogenase [Arabidopsis thaliana], encoded by mMDH2 (AT3G15020); located in mitochondrion; evidence: PMID 20876337. Note: mMDH2 is one of two mitochondrial malate dehydrogenases in Arabidopsis thaliana. Although an mdh2-1 mutant does not have an obviously aberrant phenotype, an mmdh1-2 mmdh2-1 double mutant has lower levels of leaf malate dehydrogenase activity (40% reduction) compared to an mmdh1-2 mutant (30% reduction), suggesting that both mMDH1 and mMDH2 are active malate dehydrogenases in Arabidopsis. The larger contribution of mMDH1 to the malate dehydrogenase activity is consistent with it being the major isoform found in mitochondria according to proteomic analyses [PMID 18385124, 11743115]. The exclusive mitochondrial localization of these two MDH family members is further supported by the observation thatmmdh1-2 mmdh2-1 double mutants have no detectable mitochondrial malate dehydrogenase activity. They have several other abnormalities, such as slow growth, reduced mitochondrial oxidation, and reduced net carbon dioxide assimilation. Some aspects of the mmdh1-2 mmdh2-1 double mutant's phenotype indicate that the mMDHs in Arabidopsis may act primarily on OAA to promote malate formation in vivo.
   enzyme: malate dehydrogenase (NAD) [Spinacia oleracea], gene not recorded
   enzyme: malate dehydrogenase (NAD) [Amaranthus cruentus], gene not recorded
   enzyme: malate dehydrogenase [Arabidopsis thaliana], encoded by PMDH2 (AT5G09660); located in peroxisome; evidence: PMID 17376163. Note: The cDNA encoding a peroxisomal malate dehydrogenase (PMDH2) was identified and characterized in Arabidopsis thaliana. It could be demonstrated that the enzyme is involved in fatty acid β-oxidation through providing NAD to the enzymatic conversion of fatty acyl CoA to acetyl CoA. The enzyme does not participate directly in the glyoxylate cycle as previously discussed.
13. an electron-transfer quinone + succinate [in] <=> an electron-transfer quinol + fumarate [in] (EC 1.3.5.1; RXN-14971)
   enzyme: succinate dehydrogenase [Arabidopsis thaliana], encoded by AT5G66760 + AT5G40650 + SDH3-2 (AT4G32210) + SDH4 (AT2G46505.1) + AT2G46390; located in mitochondrial inner membrane; evidence: PMID 15604729, 12374303. Note: In mitochondria, succinate is oxidized by the membrane-bound enzyme succinate dehydrogenase (complex II). This enzyme complex is composed of flavin adenine dinucleotide and iron-sulfur proteins. This complex which is not involved in the translocation of protons from the mitochondrial matrix to the intermembrane space, ultimately reduces ubiquinone into ubiquinol. The complex contains two major subcomplexes, the larger, water-soluble, complex contains two subunits: Fp and Ip. The Fp (flavor-iron-sulfur protein) subunit covalently binds FAD and has two iron-sulfur proteins of 2Fe-2S configuration called S1 and S2. The Ip subunit contains an iron-sulfur protein of 4Fe-4S configuration called S3. The other subcomplex is hydrophobic and consists of two small polypeptides. Electrons are transferred from FADH2 through S1, S2, S3 to ubiquinone. Complex II is tightly regulated and exists as an inactive form stabilized by binding of oxaloacetate. Incubation with either ATP or ubiquinol activates the enzyme. The inhibitor-binding site as well as the catalytic active site (succinate dehydrogenation) is contained in the larger subcomplex.
   follows step 10
14. oxaloacetate + ATP <=> CO2 + phosphoenolpyruvate + ADP (EC 4.1.1.49; PEPCARBOXYKIN-RXN)
   enzyme: phosphoenolpyruvate carboxykinase [Arabidopsis thaliana], encoded by PCK1 (AT4G37870); located in cytosol; evidence: PMID 19807880. Note: PCK1 is a cytosolic enzyme that has phosphoenolpyruvate carboxykinase (PEPCK) activity. The function of this enzyme was demonstrated through a reduction in PEPCK activity observed in the leaf veins of a pck1-2 mutant. This suggests that although there is a PEPCK2 (PCK2) ortholog of this enzyme in Arabidopsis thaliana col, PCK1 is likely to provide the majority of the PEPCK activity present in leaf veins.
   enzyme: phosphoenolpyruvate carboxykinase [Megathyrsus maximus], encoded by PEPCK; evidence: PMID 17337522, 11788761. Note: In Panicum maximum, two critical enzymes of the C4 pathway phosphoenolpyruvate carboxylase (PEPC) and phosphoenolpyruvate carboxykinase (PEPCK) were found to be coordinately regulated by light and CO2. Under high light intensity and high CO2 concentrations, PEPC was maximally phosphorylated which led to its maximum activation. Under the same conditions, PEPCK was dephosphorylated which however also led to its activation. Previously PEPCK was shown in in vitro assays to have very low affinity with CO2, thus suggesting its main activity in decarboxylation. In vitro assay of the purified enzyme, from Panicum maximum, under physiological conditions with micromolar concentration of Mn2+ and millimolar concentration of Mg2+, started to indicate that PEPCK catalyzes a reversible reaction in vivo. Regulation mechanisms to balance the forward and reverse reactions remain to be further studied.
   enzyme: phosphoenolpyruvate carboxykinase [Zea mays], encoded by Zm00001d028471; evidence: PMID 22186372, 24435212. Note: The decarboxylation reaction accounts for transfer to bundle sheath cells of 25% of CO2 fixed in mesophyll cells, with the remaining C02 transfer by way of me1 decarboxylation.. Protein levels are high in mature green leaf, about 5X greater than the GDQC-109294 gene product [PMID 23933881]. Trancripts are 9-10X higher in bundle sheath compared in mesophyll [PMID 23933881]. The N-teminus contains a conservered Ser55 that is phosphorylated and may be a switch in regulation of the enzyme activity.
   follows step 12

Genes (34): FUM2, AT3G05970, AT5G27600, AT5G65110, AT3G51840, ACX1, AT1G06290, MFP-a, AT3G06860, AIM1, KAT2, AT2G44350, AT3G58750, AT2G42790, CS, ACO2, ACO3, ACO1, MLS, pNAD-MDH, mMDH1, cMDH, cyMDH, PMDH1, mMDH2, PMDH2, AT5G66760, AT5G40650, SDH3-2, SDH4, AT2G46390, PCK1, PEPCK, Zm00001d028471

Identifier: PWY-561
Pathway class: Generation of Precursor Metabolites and Energy
Sub-pathways: glyoxylate cycle; fatty acid β-oxidation II (plant peroxisome)
Linked pathways: phosphoenolpyruvate -> gluconeogenesis I
Expected taxonomic range: Viridiplantae
References: PMID 11173291

Summary:
General Information: This superpathway links the conversion of fatty acids to carbohydrates. The conversion via glyoxylate cycle has been studied primarily in oil seed plants such as castor bean, peanut, sunflower, oilseed rape and the model plant Arabidopsis thaliana where lipids rather than carbohydrates are the major seed storage reserve. In this process fatty acids are converted to soluble carbohydrates, normally sucrose, which is subsequently translocated from lipid storage cells such as seed endosperm to growing seedlings. In some oilseed plants, such as Arabidopsis, which store lipids mainly in cotyledons of embryo instead of in endosperms, the conversion of lipids to sucrose for translocation is less significant. Some evidence suggests that stored lipids are involved in respiration by filling in the TCA cycle with intermediate products of the glyoxylate cycle [PMID 11173291]. At the onset of seed germination, lipids are broken down to fatty acids in the lipid bodies. The derived fatty acids then enter the glyoxysomes, which are specialized form of peroxisomes only present temporarily during seed germination. Within the glyoxysomes, fatty acids are broken down to Acetyl-CoA through fatty acid β-oxidation II (core pathway). Acetyl-CoA then enters the glyoxylate cycle. The net result of the glyoxylate cycle is the conversion of two molecules of acetyl-CoA to one succinate molecule. Succinate is believed to diffuse out of the glyoxysome and is converted to malate in the mitochondrion by sharing some same reactions of the TCA cycle. In the cytosol, malate is further converted to oxaloacetate and enters the gluconeogenesis pathway to produce glucose and ultimately sucrose.
